Organism: Homo sapiens
Type: enzyme
EC: 2.7.7.6
Location: Nucleus; nucleolus
General function: Involved in DNA binding
Specific function: DNA-dependent RNA polymerase catalyzes the transcription of DNA into RNA using the four ribonucleoside triphosphates as substrates. Largest and catalytic core component of RNA polymerase I which synthesizes ribosomal RNA precursors. Forms the polymerase active center together with the second largest subunit. A single stranded DNA template strand of the promoter is positioned within the central active site cleft of Pol I. A bridging helix emanates from RPA1 and crosses the cleft near the catalytic site and is thought to promote translocation of Pol I by acting as a ratchet that moves the RNA-DNA hybrid through the active site by switching from straight to bent conformations at each step of nucleotide addition (By similarity).
Domains: RNA_pol_Rpb1_1 (PF04997), RNA_pol_Rpb1_2 (PF00623), RNA_pol_Rpb1_3 (PF04983), RNA_pol_Rpb1_4 (PF05000), RNA_pol_Rpb1_5 (PF04998)

## Reactions
Nucleoside triphosphate + RNA(n) = Pyrophosphate + RNA(n + 1) (experimental data)
reaction R00435 (experimental data)
reaction R00441 (experimental data)
reaction R00442 (experimental data)
reaction R00443 (experimental data)

## Pathways
Nucleotide Excision Repair (SMP00478); Purine metabolism (map00230); Pyrimidine metabolism (map00240); RNA polymerase (map03020)

## Associated metabolites
Cytidine triphosphate; Pyrophosphate; Uridine triphosphate; Adenosine triphosphate; Guanosine triphosphate; Phosphate; Thymidine 5'-triphosphate

## Gene Ontology
Biological process: termination of RNA polymerase I transcription; transcription elongation from RNA polymerase I promoter; transcription initiation from RNA polymerase I promoter; rRNA transcription
Cellular component: DNA-directed RNA polymerase I complex; nucleoplasm
Function: binding; catalytic activity; transferase activity; transferase activity, transferring phosphorus-containing groups; nucleic acid binding; dna binding; dna-directed rna polymerase activity; nucleotidyltransferase activity; rna polymerase activity
Molecular function: DNA-directed RNA polymerase activity; metal ion binding; DNA binding; zinc ion binding
Process: biosynthetic process; metabolic process; cellular macromolecule biosynthetic process; transcription; macromolecule biosynthetic process

## References
PMID 14702039, PMID 15489334, PMID 18669648, PMID 18187866, PMID 17974005, PMID 16809778

Protein: DNA-directed RNA polymerase I subunit RPA1 (gene POLR1A, UniProt O95602, HMDBP09345, locus 2p11.2); also called A190, DNA-directed RNA polymerase I largest subunit, DNA-directed RNA polymerase I subunit A, RNA polymerase I 194 kDa subunit, RNA polymerase I subunit A1, RPA194